A compound

[Properties]
Formula: C28H46N7O18P3S
Exact mass: 893.1833
Mol weight: 893.69

[Reactions]
this compound + NAD+ <=> 2-Oxocyclohexane-1-carbonyl-CoA + NADH + H+ (R05582, EC 1.1.1.-)
Cyclohex-1-ene-1-carbonyl-CoA + H2O <=> this compound (R05600, EC 4.2.1.-)

[Pathways]
Benzoate degradation (map00362)
Metabolic pathways (map01100)
Microbial metabolism in diverse environments (map01120)
Degradation of aromatic compounds (map01220)

[Modules]
Benzoate degradation, cyclohexanecarboxylic acid =>pimeloyl-CoA (M00540)

[Classification]
Lipids > FA  Fatty acyls > FA07 Fatty esters > FA0705 Fatty acyl CoAs

This compound is 2-Hydroxycyclohexane-1-carbonyl-CoA.
KEGG compound C09812
Also called: 2-Hydroxycyclohexane-1-carboxyl-CoA

[Cross-references]
PubChem: 12000
ChEBI: 28169
LIPIDMAPS: LMFA07050182
NIKKAJI: J2.771.164B
